1,3-Bisphospho-D-glycerate (cpd00203) in ModelSEED biochemistry

formula C3H4O10P2, charge -4, mass 264.0; SMILES O=C(OP(=O)([O-])[O-])[C@H](O)COP(=O)([O-])[O-]; InChIKey LJQLQCAXBUHEAZ-UWTATZPHSA-J

Synonyms: (2R)-2-hydroxy-1-oxopropane-1,3-diyl bis(phosphate); (2R)-3-phospho-glyceroyl phosphate; (R)-2-Hydroxy-3-(phosphonooxy)-1-monoanhydride with phosphoric propanoic acid; 13-DPG; 3-P-glyceroyl-P; 3-Phospho-D-glyceroyl phosphate; 3-Phospho-D-glyceroylphosphate; 3-phospho-D-glyceroyl phosphate

KEGG C00236; MetaCyc DPG; ChEBI 57604; BiGG 13dpg

Formed in:
- NAD + Phosphate + Glyceraldehyde3-phosphate <=> NADH + H+ + 1,3-Bisphospho-D-glycerate (rxn00781, EC 1.2.1.12, 1.2.1.59)
- NADP + Phosphate + Glyceraldehyde3-phosphate <=> NADPH + H+ + 1,3-Bisphospho-D-glycerate (rxn00782, EC 1.2.1.13, 1.2.1.59)
- ATP + 3-Phosphoglycerate <=> ADP + 1,3-Bisphospho-D-glycerate (rxn01100, EC 2.7.2.3)
- GTP + 3-Phosphoglycerate <=> GDP + 1,3-Bisphospho-D-glycerate (rxn01105, EC 2.7.2.10)
- 3-Phosphoglycerate => 1,3-Bisphospho-D-glycerate (rxn06121, EC 2.7.4.17)
- Phosphate + Glyceraldehyde3-phosphate + NAD-P-OR-NOP <=> H+ + 1,3-Bisphospho-D-glycerate + NADH-P-OR-NOP (rxn19761, EC 1.2.1.59)
- 1,3-Bisphospho-D-glycerate [inside] <=> 1,3-Bisphospho-D-glycerate [outside] (rxn31558)
Consumed in:
- H2O + 1,3-Bisphospho-D-glycerate => Phosphate + H+ + 3-Phosphoglycerate (rxn01103, EC 3.6.1.7)
- H+ + Glucose-1-phosphate + 1,3-Bisphospho-D-glycerate <=> 3-Phosphoglycerate + alpha-D-glucose-1,6-biphosphate (rxn01215, EC 2.7.1.106)
- 1,3-Bisphospho-D-glycerate => H+ + DPG (rxn01216, EC 5.4.2.1, 5.4.2.4)
- NADH + 1,3-Bisphospho-D-glycerate => NAD + Phosphate + sn-glycero-3-Phospho-1-inositol (rxn30199)
- Glucose-1-phosphate + 1,3-Bisphospho-D-glycerate <=> H+ + 3-Phosphoglycerate + D-glucose-1,6-biphosphate (rxn39305, EC 2.7.1.106)
- 1,3-Bisphospho-D-glycerate + Protein-Histidines <=> 2 H+ + 3-Phosphoglycerate + PTSH-PHOSPHORYLATED (rxn41589)
- H2O + 1,3-Bisphospho-D-glycerate + ACP <=> 2 Phosphate (rxn43319)